Pathway: peptidoglycan recycling
Organism: Klebsiella variicola (strain 342) (Klebsiella pneumoniae)

Class: Cell wall biogenesis

Member: Anhydro-N-acetylmuramic acid kinase, gene anmK (KPK_2370), UniProt B5XWN7, EC 2.7.1.170
  1,6-anhydro-N-acetyl-beta-muramate + ATP + H2O = N-acetyl-D-muramate 6-phosphate + ADP + H(+) [RHEA:24952]
  Function: Catalyzes the specific phosphorylation of 1,6-anhydro-N-acetylmuramic acid (anhMurNAc) with the simultaneous cleavage of the 1,6-anhydro ring, generating MurNAc-6-P. Is required for the utilization of anhMurNAc either imported from the medium or derived from its own cell wall murein, and thus plays a role in cell wall recycling.
  Evidence for the pathway: by sequence model
Member: Beta-hexosaminidase, gene nagZ (KPK_3452), UniProt B5XXG4, EC 3.2.1.52
  Hydrolysis of terminal non-reducing N-acetyl-D-hexosamine residues in N-acetyl-beta-D-hexosaminides.
  Location: Cytoplasm
  Function: Plays a role in peptidoglycan recycling by cleaving the terminal beta-1,4-linked N-acetylglucosamine (GlcNAc) from peptide-linked peptidoglycan fragments, giving rise to free GlcNAc, anhydro-N-acetylmuramic acid and anhydro-N-acetylmuramic acid-linked peptides.
  Evidence for the pathway: by sequence model
